Target: BAFF receptor
Class: catalytic receptor
Family: Tumour necrosis factor (TNF) receptor family
Genes: human TNFRSF13C; mouse Tnfrsf13c; rat Tnfrsf13c

Ligands:
Endogenous: BAFF [TNFSF13B] (non-selective; human)
ianalumab (antibody, antagonist, selective; pIC50 10.7; human)

Rank order of potency: TRAF3 (Human)